Curated chemical-gene interactions, Comparative Toxicogenomics Database
Organism: Homo sapiens

The compound results in increased expression of mRNA:
- CCNA2, CTSD, FOS, PGR (PMID 19496085)

Interactions in context:
- the compound analog binds to and results in increased activity of ESR1 protein (PMID 19496085)
- Fulvestrant inhibits the reaction [the compound analog binds to and results in increased activity of ESR1 protein] (PMID 19496085)

Compound: 4-hydroxystilbene (MeSH C064297)
